hsa-miR-2355-3p
Homo sapiens, miRTarBase

Content: experimentally tested microRNA to target interactions; genes are those of the organism named

Repressed targets with strong evidence (1):
- ATG12 (autophagy related 12): Luciferase reporter assay, qRT-PCR, Western blot (site AUGGACUCAGAAAAAUGUGAU, AUGGACUCAGAACUUACACUA); PMID 27630106

Weak evidence from HITS-CLIP, PMID 19536157 (4):
- CDS2 (CDP-diacylglycerol synthase 2)
- KCNJ10 (potassium inwardly rectifying channel subfamily J member 10)
- NPCA1 (Nasopharyngeal carcinoma 1)
- SLC12A3 (solute carrier family 12 member 3)

Weak evidence from HITS-CLIP, PMID 23313552 (2):
PACRGL, CRISPLD2

Weak evidence from HITS-CLIP, PMID 23824327 (24):
- ATP2B3 (ATPase plasma membrane Ca2+ transporting 3)
- B3GNT6 (UDP-GlcNAc:betaGal beta-1,3-N-acetylglucosaminyltransferase 6)
- CCBE1 (collagen and calcium binding EGF domains 1)
- COMMD2 (COMM domain containing 2)
- DIAPH1 (diaphanous related formin 1)
- FAHD2A (fumarylacetoacetate hydrolase domain containing 2A)
- FGD1 (FYVE, RhoGEF and PH domain containing 1)
- GABRB1 (gamma-aminobutyric acid type A receptor subunit beta1)
- GLIS3 (GLIS family zinc finger 3)
- IQSEC1 (IQ motif and Sec7 domain ArfGEF 1)
- LIPC (lipase C, hepatic type)
- MRM2 (mitochondrial rRNA methyltransferase 2)
- MVB12B (multivesicular body subunit 12B)
- OR9Q1 (olfactory receptor family 9 subfamily Q member 1)
- PCNX1 (pecanex 1)
- SERPINA3 (serpin family A member 3)
- UBA6 (ubiquitin like modifier activating enzyme 6)
- UBXN2A (UBX domain protein 2A)
- VDAC2 (voltage dependent anion channel 2)
- VWA1 (von Willebrand factor A domain containing 1)
- WDFY2 (WD repeat and FYVE domain containing 2)
- ZMAT3 (zinc finger matrin-type 3)
- ZNF277 (zinc finger protein 277)
- ZNF747 (zinc finger protein 747)

Weak evidence from HITS-CLIP, PMID 24906430 (1):
- RAB7A (RAB7A, member RAS oncogene family)

Weak evidence from HITS-CLIP, PMID 27418678 (1):
- RGS16 (regulator of G protein signaling 16)

Weak evidence from HITS-CLIP, PMID 28735896 (1):
CHD5

Weak evidence from PAR-CLIP, PMID 20371350 (4):
GPATCH8, NR3C1, CELF1, CDC5L

Weak evidence from PAR-CLIP, PMID 21572407 (7):
- CA12 (carbonic anhydrase 12)
- CSRNP3 (cysteine and serine rich nuclear protein 3)
- IL6ST (interleukin 6 cytokine family signal transducer)
- ING1 (inhibitor of growth family member 1)
- RNF157 (ring finger protein 157)
- VLDLR (very low density lipoprotein receptor)
- ZNF487 (zinc finger protein 487)

Weak evidence from PAR-CLIP, PMID 22012620 (7):
SLC38A2, NOX5, MSI2, NUFIP2, PAX7, NR2E1, SHC3

Weak evidence from PAR-CLIP, PMID 22100165 (1):
CAMK2N1

Weak evidence from PAR-CLIP, PMID 23592263 (2):
- GBA2 (glucosylceramidase beta 2)
- MYO1D (myosin ID)

Weak evidence from PAR-CLIP, PMID 24398324 (1):
- CTBP1 (C-terminal binding protein 1)

Weak evidence from PAR-CLIP, PMID 26701625 (3):
E2F6, POLR2E, SEPTIN4

Weak evidence from PAR-CLIP, PMID 27292025 (1):
OLFML2A
